N-acetylmuramate degradation in Salmonella agona (strain SL483)

Class: Amino-sugar metabolism

Member: N-acetylmuramic acid 6-phosphate etherase, gene murQ (SeAg_B2733), UniProt B5F1F1, EC 4.2.1.126
  N-acetyl-D-muramate 6-phosphate + H2O = N-acetyl-D-glucosamine 6-phosphate + (R)-lactate [RHEA:26410]
  Evidence for the pathway: by sequence model
